# TFIID complex, B-cell specific

Organism: Homo sapiens
Source: CORUM
Cell line: Daudi cells
Purification: affinity chromatography technology
Reference: PMID 8858156

TAF-II-105 (TAF4B) is a cell-type specific subunit of TFIID complex. Up to now TAF-II-105 is only found in differentiated B cells.Isolation of TBP and TAF9-TAF13 was not shown in this paper.

Subunits (12):
- TAF11 (TATA-box binding protein associated factor 11): Transcription initiation factor TFIID subunit 11
- TAF6 (TATA-box binding protein associated factor 6): Transcription initiation factor TFIID subunit 6
- TAF9 (TATA-box binding protein associated factor 9): Transcription initiation factor TFIID subunit 9
- TAF1 (TATA-box binding protein associated factor 1): Transcription initiation factor TFIID subunit 1
- TAF4B (TATA-box binding protein associated factor 4b): Transcription initiation factor TFIID subunit 4B
- TAF10 (TATA-box binding protein associated factor 10): Transcription initiation factor TFIID subunit 10
- TAF5 (TATA-box binding protein associated factor 5): Transcription initiation factor TFIID subunit 5
- TAF12 (TATA-box binding protein associated factor 12): Transcription initiation factor TFIID subunit 12
- TAF13 (TATA-box binding protein associated factor 13): Transcription initiation factor TFIID subunit 13
- TBP (TATA-box binding protein): TATA-box-binding protein
- TAF7 (TATA-box binding protein associated factor 7): Transcription initiation factor TFIID subunit 7
- TAF4 (TATA-box binding protein associated factor 4): Transcription initiation factor TFIID subunit 4

Functions: DNA binding; nucleus; DNA-templated transcription initiation; regulation of DNA-templated transcription; regulation of RNA biosynthetic process
